Rgg - Streptococcaceae
Streptococcaceae, RegPrecise 3

Biological process: Cell wall metabolism
Regulator family: XRE
Regulator type: Transcription factor
Regulation mode: activator
Genomes: Streptococcus mitis B6 (1 genes); Streptococcus sanguinis SK36 (3 genes); Streptococcus gordonii str. Challis substr. CH1 (3 genes); Streptococcus gallolyticus UCN34 (3 genes)
Most common sites: TGTTGCATATATTCAAAA, CGTTGAATATATGCAACG, AGTTGCAGATGTGCAAAT, TATTGCATATATGAAACC, CGTTGAATATATGCAACA, TATTACATATATGCAAGT

Regulated gene orthologs, most conserved first:
- dsg (Predicted sugar efflux protein): 4 of 4 genomes (smi_0117, SSA_0614, SGO_0498, GALLO_1186)
- rgg (Glucosyltransferase transcriptional regulator, MutR family): 3 of 4 genomes (SSA_0612, SGO_0496, GALLO_1054)
- gtfG (Glucosyltransferase G): 2 of 4 genomes (SSA_0613, SGO_0497)
